Protective Effect of Edaravone on TDP-43 Plus Oxidative Stress-Induced Neurotoxicity in Neuronal Cells: Analysis of Its Neuroprotective Mechanisms Using RNA Sequencing
The Protective Effect of Edaravone on TDP-43 Plus Oxidative Stress-Induced Neurotoxicity in Neuronal Cells: Analysis of Its Neuroprotective Mechanisms Using RNA Sequencing. Aki Soejima-Kusunoki, et al. Pharmaceuticals (Basel). 2022 Jul;15(7):842. PMC9319738, F5

Gene Ontology (GO) enrichment analysis and pathway analysis of differentially expressed genes (DEGs) upon edaravone treatment of differentiated neuronal cells under the neurotoxic condition induced by TDP-43 and ethacrynic acid. (a) The top 10 significantly enriched GO terms according to a hypergeometric test p-value adjusted with the Benjamini–Hochberg (BH) procedure. Green bars: GO terms in molecular function category; orange bars: GO terms in biological process category; blue bars: GO terms in cellular component category. (b) Significant pathways (BH-adjusted p-value ≤ 0.05). (c) The illustration of the Nrf2-mediated oxidative stress response pathway is generated using the Ingenuity Pathway Analysis software. Red objects represent genes that were upregulated with the addition of edaravone to differentiated neuronal cells under the neurotoxic condition induced by TDP-43 and ethacrynic acid.

Automatic matches of the figure's words to Mus musculus gene names (unchecked): te, st, Bas
